Receptor: CACNA1B
Organism: Homo sapiens
Protein name: Voltage-dependent N-type calcium channel subunit alpha-1B

Ligands in cell-cell communication lists:
STX1A (Syntaxin-1A): listed by NicheNet v2